# Dual-specificity protein phosphatase SDP1 (SDP1, UniProt P40479)

Organism: Saccharomyces cerevisiae S288C
EC: 3.1.3.48

## Function
Stress-inducible dual-specificity MAP kinase phosphatase; negatively regulates Slt2p MAP kinase by direct dephosphorylation, diffuse localization under normal conditions shifts to punctate localization after heat shock; SDP1 has a paralog, MSG5, that arose from the whole genome duplication. - Yeast Genome

## Regulation
Dual-specificity protein phosphatase SDP1 inhibits (-) Dephosphorylated mitogen-activated protein kinase SLT2/MPK1